masitinib
Canis lupus familiaris, Comparative Toxicogenomics Database, MeSH C526575

Masitinib results in increased expression of mRNA:
- ABCA5, ABHD14A, ABLIM1, ACSM3, ACTL7A, ADPRH, AGA, AGRN, AIG1, ALAS2, AMN1, ANKRD26, ARMC12, B4GALT7, CAMK2G, CD5L, CDADC1, CDKN1A, CIRBP, CMTM7, CPNE1, CTSK, DHRS4, DLA-12, DLA-64, EBPL, EDEM2, ELSPBP1, GGT1, GKN1, GSTA4, HBG1, HERPUD1, HSPA1L, HTR2B, HYAL3, IGFBP7, IL13, IMMP2L, JUN, KCTD19, KLHL5, LBX2, LONRF1, LRP1, LYRM1, MPDZ, MYOZ1, NFKBIA, NTRK1, OGT, PARP14, PCM1, PDE6H, PEBP4, PECAM1, PHF10, PHYH, POR, PSMB9, PTH, R3HDM2, RAB44, RASGRP2, RCAN1, SERPINE2, SLA, SRR, STOX1, STX16, STYXL1, TCN2, TEAD4, TM2D2, TMEM108, TMEM173, TMEM260, TNFSF10, TOX, TSHB, TSPAN2, UROS, ZNF23 (PMID 22747577)

Masitinib results in decreased expression of mRNA:
- ABITRAM, ACAT2, ACPL2, AGO2, ALDH5A1, ANP32E, ASCC1, BIRC5, BTBD3, CA2, CIAPIN1, CLEC2B, DLGAP1, DLGAP5, DPCD, DPYSL3, EIF5A2, ETFDH, GMFB, GPN1, GXYLT1, HEBP2, ITGA6, JAML, LIN7C, LRP8, MAGEF1, MOB1B, NAPG, NDUFS1, NRAS, NSG1, OCA2, PCOLCE2, PDHA1, POMT1, PRPS2, PSMD9, RGS13, SAR1A, SCD, SFT2D2, SLC25A12, SMC5, TBC1D14, THEMIS2, TNPO1, TNS1, TTLL1, UQCC1, VCPKMT, WAPAL (PMID 22747577)

Masitinib results in increased expression of protein:
- ANXA1, ANXA6, CAPG, CORO1A, GSTT3, HSP90B1, IRX6, OXCT1, PDIA3, SELENBP1, SEMG1, TTC38, UCHL3, UROD, YWHAZ (PMID 22747577)

Masitinib results in decreased expression of protein:
- ACTR2, CCT2, EIF3A, EIF4A1, PPA1, PSMD6, TARDBP, TCP1 (PMID 22747577)
